EC 2.7.11.1: non-specific serine/threonine protein kinase (BRENDA) (part 21 of 28)

Protein in Bos taurus: AKT1 (Q01314) [Coffer 1992, Coffer 1991]; CSNK1B (P35507), CSNK1A1 (P67827) [Rowles 1991]; CSNK2A2 (P20427) (alpha-chain) [Litchfield 1990]; studied in [Damuni 1988, Damuni 1989, Amick 1992a, Amick 1992b, Damuni 1990, Amick 1992c, Agarwal-Mawal 2003, Akita 2008]; at least 3 different isozymes PKNalpha/PKN-1/PAK-1, PKNbeta, and PRK2/PKNgamma/PAK-2 [Mukai 2003]
Reaction and mechanism in Bos taurus: ATP + a [protein]-(L-serine/L-threonine) = ADP + a [protein]-(L-serine/L-threonine) phosphate (catalytic mechanism and regulation of PKN) [Mukai 2003]; ATP + a [protein]-(L-serine/L-threonine) = ADP + a [protein]-(L-serine/L-threonine) phosphate (glycogen synthase kinase-3beta also performs the tau-protein kinase reaction, EC 2.7.11.26) [Agarwal-Mawal 2003]
Natural substrates and products in Bos taurus: regulation mechanism and biological function of PKN [Mukai 2003]; ATP + [tau-protein] -> ADP + O-phospho-[tau-protein] (substrate of GSK3beta in brain) [Agarwal-Mawal 2003]; glycogen synthase kinase-3beta also performs the tau-protein kinase reaction, EC 2.7.11.26, phosphorylating tau protein at serine and threonine residues [Agarwal-Mawal 2003]
Substrates and products in Bos taurus: casein + ATP -> phosphorylated casein + ADP [Litchfield 1990]; RRRDDDSDDD + ATP -> ? + ADP [Litchfield 1990]; ATP + bovine serum albumin -> ? (phosphorylated at 40-70% the rate of protamine) [Damuni 1988]; ATP + glycogen synthase -> ? (phosphorylated at 15% the rate of protamine) [Damuni 1988, Damuni 1989]; ATP + histone H1 -> ? (phosphorylated at 80% the rate of protamine) [Damuni 1988]; ATP + protamine -> ADP + O-phosphoprotamine (preferred substrate) [Damuni 1988, Damuni 1989]; ATP + protamine -> ADP + O-phosphoprotamine (phosphorylates little, if any activity with branched-chain alpha-keto acid dehydrogenase, pyruvate dehydrogenase, casein, ovalbumin or histone H2B) [Damuni 1988]; ATP + bovine serum albumin -> ? (mitochondrial protamine kinases) [Damuni 1989]; ATP + bovine serum albumin -> ? (not cytosolic kinase) [Damuni 1989]; ATP + bovine serum albumin -> ? (phosphorylated at 48% the rate of protamine) [Damuni 1989]; ATP + casein -> ? (not mitochondrial protamine kinases) [Damuni 1989]; ATP + casein -> ? (phosphorylated at 5% the rate of protamine, cytosolic kinase) [Damuni 1989, Amick 1992a]; ATP + glycogen synthase -> ? (from rabbit skeletal muscle) [Damuni 1989]; ATP + glycogen synthase -> ? (mitochondrial protamine kinases) [Damuni 1989]; ATP + glycogen synthase -> ? (not cytosolic kinase) [Damuni 1989]; ATP + histone H1 -> ? (mitochondrial protamine kinases) [Damuni 1989]; ATP + histone H1 -> ? (not cytosolic) [Damuni 1989]; ATP + histone IIB -> ? (phosphorylated at 8% the rate of protamine, cytosolic kinase) [Damuni 1989, Amick 1992a]; ATP + histone IIB -> ? (not mitochondrial protamine kinases) [Damuni 1989]; ATP + protamine -> ADP + O-phosphoprotamine (no substrates are histone H4, ovalbumin, synthetic peptide poly(Glu,Tyr) (4:1)) [Damuni 1989]; ATP + protamine -> ADP + O-phosphoprotamine (no substrates are GTP) [Damuni 1989, Amick 1992a]; ATP + histone H1 -> ? (not microsomal kinases) [Amick 1992a]; ATP + several 40S ribosomal polypeptides -> ? (e.g. S6, 2.5 mol phosphate per mol S6) [Amick 1992a]; ATP + synthetic peptide -> ? (Arg-Arg-Leu-Ser-Ser-Leu-Arg-Ala) [Amick 1992a]; ATP + protamine -> ADP + O-phosphoprotamine [Amick 1992b, Damuni 1990, Amick 1992c]; ATP + eukaryotic protein synthesis initiation factor -> ? (i.e. eIF-4E, 1 mol phosphate per mol eIF-4E) [Amick 1992c]; enzyme performs autophosphorylation, PKN binds several associated proteins via its ACC domain, i.e. RhoA, a small GTPase, which binds to the ACC domain of PKNalpha forming a catalytic active site [Mukai 2003]
Substrates and products in Bos taurus: ATP + [tau-protein] -> ADP + O-phospho-[tau-protein] [Agarwal-Mawal 2003]; ATP + Ac-LRRASLG -> ADP + Ac-LRRApSLG (an efficient fluorescence assay for serine/threonine kinases using a peptide array is developed. Assay is based on chemical reactions specific to phosphoserine and phosphothreonine residues, that is, base-mediated beta-elimination of the phosphate group and subsequent Michael addition of a thiol-containing fluorescent reagent. This procedure enables the covalent introduction of a fluorescent moiety into the phosphorylated peptide. Novel fluorescent reagents are designed for this purpose and synthesized. As a model peptide, a well-known PKA consensus sequence Kemptide 49 is chosen) [Akita 2008]
Cofactors in Bos taurus: ATP [Mukai 2003, Agarwal-Mawal 2003]
Metals and ions in Bos taurus: Mg2+ (1.5 mM (mitochondrial kinase)) [Damuni 1988, Damuni 1989]; Mg2+ (requirement) [Damuni 1989]; Mg2+ (Km-values: 1.8 mM (cytosolic kinase) and 0.04 mM (mitochondrial kinase)) [Damuni 1989]; Mg2+ (10 mM (cytosolic kinase)) [Damuni 1989]; Mg2+ [Amick 1992a, Agarwal-Mawal 2003]; Mn2+ (can replace Mg2+ with 20% efficiency) [Amick 1992a]; Mg2+ (1 mM (eIF-4E as substrate)) [Amick 1992c]
Activators (+) in Bos taurus: 3',5'-AMP (not) [Damuni 1989]; 3',5'-AMP (i.e. cAMP, activation) [Damuni 1989]; no activation by cGMP [Damuni 1989]; arachidonic acid (activates in vitro, binds at the autoinhibitory site at the C-terminus) [Mukai 2003]; phosphorylation of PKN is required for full activation [Mukai 2003]; RhoA (small GTPase, binds to the ACC domain and activates isozymes PKNalpha and PRK2/PKNgamma/PAK-2) [Mukai 2003]; protein 14-3-3 (a dimeric scaffold protein, protein is absolutely required for connection by simultaneous binding of glycogen synthase kinase-3 beta to tau within a brain microtubule-associated tau phosphorylation complex) [Agarwal-Mawal 2003]
Inhibitors (-) in Bos taurus: Ca2+ [Damuni 1988]; heparin, Ca2+/calmodulin, phosphatidylserine and/or diolein (in the absence or presence of Ca2+); protein inhibitor of cAMP-dependent protein kinase (protamine as substrate), monoclonal antibodies to catalytic domain of protein kinase C from rat brain [Damuni 1988]; NaCl (bovine serum albumin, not protamine as substrate) [Damuni 1988]; O-phosphoprotamine (bovine serum albumin, not protamine as substrate) [Damuni 1988]; spermine (bovine serum albumin, not protamine as substrate) [Damuni 1988]; Ca2+ (mitochondrial kinase, not cytosolic) [Damuni 1989]; KCl (not) [Damuni 1989, Amick 1992a]; cGMP, heat-stable inhibitor of cAMP-dependent protein kinase; EGTA, calmodulin; heparin, Ca2+/calmodulin, phosphatidylserine and/or diolein (in the absence or presence of Ca2+); no inhibition by cAMP [Damuni 1989]; NaCl (not) [Damuni 1989, Amick 1992a]; Ca2+ (not) [Amick 1992a]; Catalytic subunit of protein phosphatase 2A [Amick 1992a]; EGTA, calmodulin; heparin, Ca2+/calmodulin, phosphatidylserine and/or diolein (in the absence or presence of Ca2+) [Amick 1992a]; Protein phosphatase 2A (2A1 and 2; ATP; okadaic acid, microcystin-LR; phosphate or NaF prevents; specific protamine kinase inhibitors) [Amick 1992a]; protein phosphatase 2B, 2C, catalytic subunit of protein phosphatase 1, protein tyrosine phosphatases (PTPase 1B and T-cell PTPase), pyruvate dehydrogenase phosphatase [Amick 1992b]; Protein phosphatase 1b (weak) [Amick 1992b]; Protein phosphatase 2A (ATP; diphosphate; Mn2+ enhances inactivation rate; okadaic acid, microcystin-LR; protein phosphatase inhibitor 2 does not protect; rate of inactivation is unaffected by EDTA, EGTA, Mg2+, Ca2+; specific protamine kinase inhibitors) [Amick 1992b]; Catalytic subunit of protein phosphatase 2A (Mg2+, Mn2+, Ca2+, EDTA, EGTA or vanadate does not; NaCl, diphosphate, phosphate, NaF or ATP protects) [Damuni 1990]; KCl (eIF-4E as substrate) [Amick 1992c]; NaCl (eIF-4E) [Amick 1992c]; Protein phosphatase 2A (eIF-4E, 40S ribosomes or protamine as substrate) [Amick 1992c]; PKN possesses an autoinhibitory site at the C-terminal C2 domain, which also binds activating arachidonic acid [Mukai 2003]; staurosporine [Akita 2008]
Ki in Bos taurus: 0.00025 mM for staurosporine [Akita 2008]
IC50 in Bos taurus: 0.002 mM for staurosporine [Akita 2008]
Specific activity in Bos taurus: 3-5 µmol/min/mg (substrate: RRRDDDSDDD) [Litchfield 1990]; 5.11 µmol/min/mg [Damuni 1988]; 17.38 µmol/min/mg [Damuni 1989]; 7.53 µmol/min/mg [Amick 1992a]
Localisation in Bos taurus: mitochondrion [Damuni 1988]; soluble [Damuni 1988, Damuni 1989, Amick 1992a, Amick 1992b, Damuni 1990, Amick 1992c]; cytosol (two mitochondrial kinases I and II and a cytosolic kinase) [Damuni 1989]; mitochondrion (two mitochondrial kinases I and II and a cytosolic kinase) [Damuni 1989]; cytosol [Amick 1992a, Amick 1992b, Damuni 1990, Amick 1992c]; microsome (microsomal kinase is a form of the cytosolic kinase) [Amick 1992a]; membrane [Mukai 2003]; cytoskeleton [Agarwal-Mawal 2003]
Source tissue in Bos taurus: brain [Rowles 1991, Agarwal-Mawal 2003]; thymus [Rowles 1991]; testis [Litchfield 1990]; kidney [Damuni 1988, Amick 1992a, Amick 1992b, Damuni 1990, Amick 1992c]; kidney (cortex) [Damuni 1989]; brain (isozyme PKNalpha) [Mukai 2003]; isozymes show different tissue distribution [Mukai 2003]
Post-translational modification in Bos taurus: phosphoprotein (phosphoprotein with an alkali-labile phosphate content exceeding 2 mol/mol protein) [Litchfield 1990]; phosphoprotein (phosphorylation is required for full activation) [Mukai 2003]
Subunits in Bos taurus: 3 polypeptides detected by SDS-PAGE: alpha - 45000 Da, alpha' - 40000 Da, beta - 26000 Da [Litchfield 1990]; monomer (1 * 45000, SDS-PAGE) [Damuni 1988, Damuni 1989, Amick 1992a, Damuni 1990]; isozyme structure analysis, PKN kinase contains a catalytic domain homologous to that of protein kinase C, as well as a unique regulatory region containing antiparallel coiled-coil domain, the ACC domain, and an autoinhibitory C2 domain binding activators [Mukai 2003]
Molecular weight in Bos taurus: 45000 Da (gel filtration) [Damuni 1988, Amick 1992a]; 43000 Da (gel filtration) [Damuni 1989]; 45000 Da (1 * 45000, SDS-PAGE) [Damuni 1989, Damuni 1990]
pH optimum in Bos taurus: 6.1-8.2 (protamine as substrate) [Damuni 1988]; 6.7 (bovine serum albumin as substrate) [Damuni 1988]; 5.7-9 (broad, protamine as substrate) [Damuni 1989]; 6-9 [Amick 1992a]; 7-7.6 (eIF-4E as substrate) [Amick 1992c]; 7.4 (assay at) [Akita 2008]
pH range in Bos taurus: 5.8-8.8 (about 85% of maximal activity at pH 5.8 and about 80% of maximal activity at pH 8.8, protamine as substrate) [Damuni 1988]; 6.6-6.8 (about half-maximal activity at pH 6.6 and pH 6.8, bovine serum albumin as substrate) [Damuni 1988]
Temperature optimum in Bos taurus: 30 °C (assay at) [Damuni 1988, Damuni 1989, Amick 1992a, Amick 1992b, Damuni 1990, Amick 1992c]; 37 °C (assay at) [Akita 2008]
Stability in Bos taurus: diluted solutions are unstable [Damuni 1988]; repeated freeze-thawing inactivates [Damuni 1988]; Triton X-100 stabilizes during freeze-thawing procedures [Amick 1992a]
Storage in Bos taurus: -20°C, in 0.05 M imidazole chloride, pH 7.3, 10% glycerol, 1 mM DTT, protease inhibitors, 1 mM EDTA, at least 6 months [Damuni 1988]; 0-4°C, in 0.05 M imidazole chloride, pH 7.3, 10% glycerol, 1 mM DTT, protease inhibitors, 1 mM EDTA, up to 3 weeks [Damuni 1988]; -70°C, in 0.025 M Tris-HCl, pH 7.3, 10% glycerol, 1 mM EDTA, 1 mM benzamidine, 0.1 mM PMSF, 14 mM 2-mercaptoethanol, 0.1% Triton X-100, 12 months [Amick 1992a]
Cloning in Bos taurus: co-expression of glycogen synthase kinase-3 beta, tau, and 14-3-3 in COS-7 cells and in HEK-293 cells [Agarwal-Mawal 2003]
Purification in Bos taurus: mitochondrial kinase [Damuni 1988]; cytosolic [Damuni 1989]; microsomal [Amick 1992a]; isozyme PKNalpha from brain membrane [Mukai 2003]
Names used in Bos taurus: RAC-alpha serine/threonine kinase [Coffer 1992]; casein kinase I, alpha isoform [Rowles 1991]; casein kinase I, beta isoform [Rowles 1991]; CKI-alpha [Rowles 1991]; CKI-beta [Rowles 1991]; casein kinase II [Litchfield 1990]; PKN belongs to the AGC subfamily of protein kinases [Mukai 2003]; PKN [Mukai 2003]; glycogen synthase kinase-3beta [Agarwal-Mawal 2003]; see also EC 2.7.11.26 [Agarwal-Mawal 2003]; PKA [Akita 2008]; protein kinase A [Akita 2008]; serine-threonine kinase [Akita 2008]

Protein in Mycobacterium tuberculosis: pknD (P9WI79) [Cole 1998, Peirs 1997]; studied in [Duran 2005, Ortiz-Lombardia 2003, Gopalaswamy 2004]; strains H37Rv and H37Ra, PknH is specific for mycobacteria of the Mycobacterium tuberculosis complex [Sharma 2004]; pknH (P9WI71) [Molle 2008]; pknA (P9WI83) [Thakur 2008]; pknL (P9WI63) [Canova 2008]; pknE (P9WI77) (gene pknE) [Kumar 2013]; pknG (P9WI73) [Gil 2019]; pknI (P9WI69) [Yan 2017]
Reaction and mechanism in Mycobacterium tuberculosis: ATP + a [protein]-(L-serine/L-threonine) = ADP + a [protein]-(L-serine/L-threonine) phosphate (Lys45 is important for PknH catalytic and autophosphorylation activity) [Sharma 2004]; ATP + a [protein]-(L-serine/L-threonine) = ADP + a [protein]-(L-serine/L-threonine) phosphate (active site structure) [Ortiz-Lombardia 2003]
Natural substrates and products in Mycobacterium tuberculosis: enzyme is involved in stress response and adaptation to environmental changes in mycobacteria [Sharma 2004]; ATP + FHA-domain containing protein GarA -> ADP + phosphorylated FHA-domain containing protein GarA [Gil 2019]; ATP + glutamine synthetase -> ADP + phosphorylated glutamine synthetase [Gil 2019]
Substrates and products in Mycobacterium tuberculosis: ATP + a protein -> ADP + a phosphoprotein (autophosphorylation on Thr) [Peirs 1997]; ATP + histone -> ADP + phosphorylated histone (histones from calf thymus, phosphorylation on Ser) [Peirs 1997]; ATP + myelin basic protein -> ADP + phosphorylated myelin basic protein (myelin basic proteins from bovine brain, phosphorylation on Ser) [Peirs 1997]; ATP + myelin basic protein -> ADP + phosphorylated myelin basic protein (PknB, PknD, PknE, and PknF) [Duran 2005]; PknB, PknD, PknE, and PknF perform autophosphorylation [Duran 2005]; ATP + histone -> ADP + phosphorylated histone [Sharma 2004]; ATP + myelin basic protein -> ADP + phosphorylated myelin basic protein [Sharma 2004]; PknH performs autophosphorylation [Sharma 2004]; ATP + myelic basic protein -> ADP + myelic basic phosphoprotein (phosphorylation of serine and threonine residues by PknB) [Ortiz-Lombardia 2003]; PknB performs autophosphorylation [Ortiz-Lombardia 2003]; ATP + EmbR -> ADP + phosphorylated-EmbR (PknH phosphorylates the transcriptional regulator EmbR, but not its homologue EmbR2) [Molle 2008]; ATP + UDP-N-acetylmuramoyl-L-alanine:D-glutamate ligase -> ADP + phosphorylated-UDP-N-acetylmuramoyl-L-alanine:D-glutamate ligase (evidence is provided that mycobacterial mMurD is a substrate of PknA) [Thakur 2008]; ATP + Rv2175 -> ADP + phosphorylated-Rv2175 [Canova 2008]
Cofactors in Mycobacterium tuberculosis: ATP [Duran 2005, Sharma 2004, Ortiz-Lombardia 2003, Gopalaswamy 2004]
Metals and ions in Mycobacterium tuberculosis: Mn2+ (required) [Peirs 1997]; Mn2+ [Duran 2005, Ortiz-Lombardia 2003]; Mg2+ (Mg2+ or Mn2+, dependent on) [Sharma 2004]; Mn2+ (Mg2+ or Mn2+, dependent on) [Sharma 2004]; no activity with cations other than Mg2+ or Mn2+ [Sharma 2004]; Ca2+ (can partly substitute for Mn2+, activates) [Gopalaswamy 2004]; Mg2+ (activates) [Gopalaswamy 2004]; Mn2+ (strictly required, activates) [Gopalaswamy 2004]; no activity with Mg2+ alone, no activity with Cu2+ or Zn2+ [Gopalaswamy 2004]
Activators (+) in Mycobacterium tuberculosis: autophosphorylation patterns for activation of PknB, PknD, PknE, and PknF, e.g. PknB phosphorylation at Thr171 and Thr173 of the activation loop and at Thr294 of the juxtamembrane domain are necessary for activity [Duran 2005]; activation of PknI kinase from Mycobacterium tuberculosis via dimerization of the extracellular sensor domain [Yan 2017]
Inhibitors (-) in Mycobacterium tuberculosis: staurosporine (inhibits phosphorylation of myelin basic proteins) [Peirs 1997]; H-7 [Sharma 2004]; enzyme expression level is decreased under low pH and heat shock conditions [Sharma 2004]; staurosporine [Sharma 2004]; AMP-PNP (ATP analogue adenosine 5'-(beta,gamma-imino)triphosphate) [Ortiz-Lombardia 2003]; EmbR2 (EmbR2, a homologue of EmbR, inhibits PknH by binding to at least two of the three threonine sites known to undergo autophosphorylation in PknH which leads to a dose-response inhibition of the autokinase activity. Moreover, EmbR2 inhibits PknH-dependent phosphorylation of EmbR in a dose-dependent manner) [Molle 2008]; O6-cyclohexylmethylguanine [Molle 2008]
IC50 in Mycobacterium tuberculosis: 0.0011 mM for EmbR2 [Molle 2008]; 0.005 mM for O6-cyclohexylmethylguanine [Molle 2008]
Function in Mycobacterium tuberculosis: malfunction (the enzyme-deletion mutant DELTApknE shows in presence of stress (pH, surfactant and cell wall-damaging agents) and anti-tuberculosis drugs a defective growth in pH 7.0 and lysozyme (a cell wall-damaging agent) with better survival in pH 5.5, SDS, and kanamycin (a second-line anti-tuberculosis drug). DELTApknE is reduced in cell size during growth in liquid media and exhibits hypervirulence in a guinea pig model of infection) [Kumar 2013]; physiological function (the enzyme is involved in the adaptive responses and contributes to the suppression of apoptosis) [Kumar 2013]; physiological function (the enzyme (PknG) regulates many physiological processes, such as nitrogen and energy metabolism, cell wall synthesis and protein translation) [Gil 2019]; physiological function (the enzyme is required for regulating Mycobacterium tuberculosis growth within macrophage) [Yan 2017]
Localisation in Mycobacterium tuberculosis: membrane (deduced amino acid sequence contains two transmembrane segments, which flank a highly repetitive region, suggesting a receptor-like anchoring) [Peirs 1997]; membrane [Duran 2005, Gopalaswamy 2004]; PknB, PknD, PknE, and PknF possess an N-terminal kinase domain, a juxtamembrane domain of varying length, and an activation loop [Duran 2005]; membrane (PknH is a transmembrane protein) [Sharma 2004]; cytoplasm (enzyme contains a cytoplasmic domain) [Gopalaswamy 2004]
Source tissue in Mycobacterium tuberculosis: enzyme expression level under stress conditions, overview [Sharma 2004]
Post-translational modification in Mycobacterium tuberculosis: phosphoprotein (autophosphorylation on Thr) [Peirs 1997]; phosphoprotein (PknB, PknD, PknE, and PknF are autophosphorylated at multiple sites, phosphorylation patterns, overview, the enzymes are dephosphorylated by the cognate mycobacterial phosphatase PstP) [Duran 2005]; phosphoprotein (PknH performs autophosphorylation, mutant K45M is inactive) [Sharma 2004]; phosphoprotein (PknB is autophosphorylated) [Ortiz-Lombardia 2003]; phosphoprotein (PknH autophosphorylates itsself) [Molle 2008]; phosphoprotein (enzyme possesses autophosphorylation activity. The activation loop phosphorylated residues Thr173 and Thr175 are essential for the autophosphorylation activity of PknL. Phosphorylation of the activation loop Thr173 residue is also required for optimal PknL-mediated phosphorylation of Rv2175c) [Canova 2008]; phosphoprotein (simulated PknI_KJD dimerization activates kinase autophosphorylation activity) [Yan 2017]
Variants in Mycobacterium tuberculosis: K45M (site-directed mutagenesis, inactive mutant) [Sharma 2004]; results of a solid-phase binding assays reveal a high affinity in vitro binding between PknA and mycobacterial UDP-N-acetylmuramoyl-L-alanine:D-glutamate ligase mMurD [Thakur 2008]; DELTA370-399/K48M (mutant protein shows no autophosphorylation activity, indicating that Lys48 is essential for catalysing the phosphorylation reaction) [Canova 2008]; DELTA370-399/S171A (mutant protein shows similar autophosphorylation activity compared to wild-type, indicating that Ser171 is not an autophosphorylated residue) [Canova 2008]; DELTA370-399/S174A (mutant protein shows similar autophosphorylation activity compared to wild-type, indicating that Ser171 is not an autophosphorylated residue) [Canova 2008]; DELTA370-399/T173A (mutant protein shows an autophosphorylation activity of only 19% compared to wild-type) [Canova 2008]; DELTA370-399/T173A/T175A (mutant protein shows an autophosphorylation activity of only 19% compared to wild-type) [Canova 2008]; DELTA370-399/T175A (mutant protein shows an autophosphorylation activity of only 46% compared to wild-type) [Canova 2008]; generation of the enzyme-deletion mutant DELTApknE. Mutant DELTApknE in presence of stress (pH, surfactant and cell wall-damaging agents) and anti-tuberculosis drugs shows defective growth in pH 7.0 and lysozyme with better survival in pH 5.5, SDS, and kanamycin. DELTApknE is resistant to kanamycin [Kumar 2013]
Subunits in Mycobacterium tuberculosis: x * 70000 [Peirs 1997]; PknB, PknD, PknE, and PknF possess an N-terminal kinase domain, a juxtamembrane domain of varying length, and an activation loop [Duran 2005]; x * 97000, recombinant GST-fusion PknH, SDS-PAGE, x * 68000, non-tagged PknH, SDS-PAGE [Sharma 2004]; PknH contains 11 subdomains, schematic structure, overview [Sharma 2004]; x * 61805, amino acid sequence calculation, x * 55000, recombinant cytoplasmic domain, SDS-PAGE, x * 80000-85000, recombinant full-length PknI, migrates probably as a doublet, SDS-PAGE [Gopalaswamy 2004]; dimer (PknI sensor domain (PknI_SD) adopts two conformations in solution: monomer and dimer) [Yan 2017]; monomer (PknI sensor domain (PknI_SD) adopts two conformations in solution: monomer and dimer) [Yan 2017]
Molecular weight in Mycobacterium tuberculosis: 70000 Da (x * 70000) [Peirs 1997]; 68000 Da (x * 97000, recombinant GST-fusion PknH, SDS-PAGE, x * 68000, non-tagged PknH, SDS-PAGE) [Sharma 2004]; 97000 Da (x * 97000, recombinant GST-fusion PknH, SDS-PAGE, x * 68000, non-tagged PknH, SDS-PAGE) [Sharma 2004]; 55000 Da (x * 61805, amino acid sequence calculation, x * 55000, recombinant cytoplasmic domain, SDS-PAGE, x * 80000-85000, recombinant full-length PknI, migrates probably as a doublet, SDS-PAGE) [Gopalaswamy 2004]; 61805 Da (x * 61805, amino acid sequence calculation, x * 55000, recombinant cytoplasmic domain, SDS-PAGE, x * 80000-85000, recombinant full-length PknI, migrates probably as a doublet, SDS-PAGE) [Gopalaswamy 2004]; 43000 Da (deduced from cDNA) [Canova 2008]
pH optimum in Mycobacterium tuberculosis: 7 (assay at) [Duran 2005, Ortiz-Lombardia 2003, Molle 2008]; 7.4 (assay at) [Sharma 2004, Gopalaswamy 2004]; 7.5 (assay at) [Thakur 2008]
Temperature optimum in Mycobacterium tuberculosis: 30 °C (assay at) [Duran 2005]; 37 °C (assay at) [Sharma 2004, Gopalaswamy 2004, Molle 2008]; 22 °C (assay at room temperature) [Ortiz-Lombardia 2003]; 25 °C (assay at) [Thakur 2008]
pI in Mycobacterium tuberculosis: 6.3 (amino acid sequence calculation) [Sharma 2004]; 5.5 (amino acid sequence calculation) [Gopalaswamy 2004]
Crystal structure in Mycobacterium tuberculosis: purified recombinant His-tagged N-terminal catalytic domain of PknB, residues 1-331, hanging drop vapour diffusion method, 0.001 ml protein solution containing 5 mg/ml protein mixed with equal volume of 0.1 M HEPES, pH 7.5, 30 mM MgCl2, 0.15 mM inhibitor AMP-PNP, 27% PEG 400, and 4% 1,3-butanediol, 19°C, versus 1 ml of a solution containing 0.1 M HEPES, pH 7.5, 30 mM MgCl2, and 27% PEG 400, 2-3 weeks, X-ray diffraction structure determination and analysis at 2.2 A resolution [Ortiz-Lombardia 2003]; vapor diffusion method, crystal structures of PknI sensor domain (PknI_SD) monomer and dimer, as well as PknI kinase domain (PknI_KD) [Yan 2017]
Cloning in Mycobacterium tuberculosis: expression in Escherichia coli [Peirs 1997]; expression of His-tagged PknB, PknD, PknE, and PknF in Escherichia coli strain BL21(DE3) [Duran 2005]; gene Rv1266c or pknH, overexpression of wild-type and mutant GST-fusion PknH in Escherichia coli [Sharma 2004]; expression of N-terminal catalytic domain of PknB, comprising residues 1-331, and of a construct comprising residues 1-279 in Escherichia coli BL21(DE3) as His-tagged proteins [Ortiz-Lombardia 2003]; gene pknI, DNA and amino acid sequence determination and analysis, NaCl-inducible expression of N-terminally His-tagged full-length and cytoplasmic domain of PknI in Escherichia coli strain BL21 in inclusion bodies [Gopalaswamy 2004]; expressed in Escherichia coli [Thakur 2008]; the cytosolic domain of PknL (DELTA370-399) is expressed in Escherichia coli as a GST-fusion protein [Canova 2008]; fusion proteins expressed in Escherichia coli [Yan 2017]
Purification in Mycobacterium tuberculosis: recombinant enzyme is purified as a fusion protein with gluthatione S-transferase [Peirs 1997]; recombinant His-tagged PknB, PknD, PknE, and PknF rom Escherichia coli strain BL21(DE3) by nickel affinity chromatography and gel filtration [Duran 2005]; recombinant wild-type and mutant GST-fusion PknH from Escherichia coli by glutathione affinity chromatography [Sharma 2004]; recombinant His-tagged N-terminal catalytic domain of PknB and His-tagged residues 1-279 construct from Escherichia coli strain BL21(DE3) by nickel affinity chromatography and gel filtration [Ortiz-Lombardia 2003]; recombinant His-tagged full-length and cytoplasmic domain of PknI from Escherichia coli strain BL21 by nickel affinity chromatography [Gopalaswamy 2004]
Renaturation in Mycobacterium tuberculosis: refolding of recombinant enzyme [Gopalaswamy 2004]
Application in Mycobacterium tuberculosis: molecular biology (EmbR2 is a regulator of PknH activation, thus directly participating in the control of the PknH/EmbR pair) [Molle 2008]
Names used in Mycobacterium tuberculosis: serine/threonine-protein kinase pknD [Cole 1998, Peirs 1997]; PknB [Duran 2005, Ortiz-Lombardia 2003]; PknD [Duran 2005]; PknE [Duran 2005, Kumar 2013]; PknF [Duran 2005]; Ser/Thr protein kinase [Duran 2005]; Hank's type serine/threonine kinase [Sharma 2004]; PknH [Sharma 2004, Molle 2008]; serine/threonine kinase [Ortiz-Lombardia 2003]; PknI [Gopalaswamy 2004, Yan 2017]; serine/threonine protein kinase [Gopalaswamy 2004, Kumar 2013]; mycobacterial serine/threonine protein kinase [Molle 2008]; serine-threonine kinase [Molle 2008, Thakur 2008, Canova 2008]; StpK [Molle 2008, Kumar 2013]; PknA [Thakur 2008]; PknL [Canova 2008]; PknG [Gil 2019]

References:
[Coffer 1992] Coffer, P.J.; Woodgett, J.R. Molecular cloning and characterisation of a novel putative protein-serine kinase related to the cAMP-dependent and protein kinase C families (1992), Eur. J. Biochem., 205, 1217.
[Coffer 1991] Coffer, P.J.; Woodgett, J.R. Molecular cloning and characterisation of a novel putative protein-serine kinase related to the cAMP-dependent and protein kinase C families (1991), Eur. J. Biochem., 201, 475-481.
[Rowles 1991] Rowles, J.; Slaughter, C.; Moomaw, C.; Hsu, J.; Cobb, M.H. Purification of casein kinase I and isolation of cDNAs encoding multiple casein kinase I-like enzymes (1991), Proc. Natl. Acad. Sci. USA, 88, 9548-9552.
[Litchfield 1990] Litchfield, D.W.; Lozeman, F.J.; Piening, C.; Sommercorn, J.; Takio, K.; Walsh, K.A.; Krebs, E.G. Subunit structure of casein kinase II from bovine testis. Demonstration that the alpha and alpha' subunits are distinct polypeptides (1990), J. Biol. Chem., 265, 7638-7644.
[Cole 1998] Cole, S.T.; Brosch, R.; Parkhill, J.; Garnier, T.; et al. Deciphering the biology of Mycobacterium tuberculosis from the complete genome sequence (1998), Nature, 393, 537-544.
[Peirs 1997] Peirs, P.; De Wit, L.; Braibant, M.; Huygen, K.; Content, J. A serine/threonine protein kinase from Mycobacterium tuberculosis (1997), Eur. J. Biochem., 244, 604-612.
[Damuni 1988] Damuni, Z.; Reed, L.J. Purification and properties of a protamine kinase and a type II casein kinase from bovine kidney mitochondria (1988), Arch. Biochem. Biophys., 262, 574-584.
[Damuni 1989] Damuni, Z.; Amick, G.D.; Sneed, T.R. Purification and properties of a distinct protamine kinase from the cytosol of bovine kidney cortex (1989), J. Biol. Chem., 264, 6412-6416.
[Amick 1992a] Amick, G.D.; Reddy, S.A.G.; Damuni, Z. Purification and properties of a protamine kinase from bovine kidney microsomes (1992), Arch. Biochem. Biophys., 297, 80-85.
[Amick 1992b] Amick, G.D.; Reddy, S.A.G.; Damuni, Z. Protein phosphatase 2A is a specific protamine-kinase-inactivating phosphatase (1992), Biochem. J., 287, 1019-1022.
[Damuni 1990] Damuni, Z. Inactivation of bovine kidney cytosolic protamine kinase by the catalytic subunit of protein phosphatase 2A (1990), Biochem. Biophys. Res. Commun., 166, 449-456.
[Amick 1992c] Amick, G.D.; Damuni, Z. Protamine kinase phosphorylates eukaryotic protein synthesis initiation factor 4E (1992), Biochem. Biophys. Res. Commun., 183, 431-437.
[Duran 2005] Duran, R.; Villarino, A.; Bellinzoni, M.; Wehenkel, A.; Fernandez, P.; Boitel, B.; Cole, S.T.; Alzari, P.M.; Cervenansky, C. Conserved autophosphorylation pattern in activation loops and juxtamembrane regions of Mycobacterium tuberculosis Ser/Thr protein kinases (2005), Biochem. Biophys. Res. Commun., 333, 858-867.
[Sharma 2004] Sharma, K.; Chandra, H.; Gupta, P.K.; Pathak, M.; Narayan, A.; Meena, L.S.; D'Souza, R.C.J.; Chopra, P.; Ramachandran, S.; Singh, Y. PknH, a transmembrane Hank's type serine/threonine kinase from Mycobacterium tuberculosis is differentially expressed under stress conditions (2004), FEMS Microbiol. Lett., 233, 107-113.
[Mukai 2003] Mukai, H. The structure and function of PKN, a protein kinase having a catalytic domain homologous to that of PKC (2003), J. Biochem., 133, 17-27.
[Agarwal-Mawal 2003] Agarwal-Mawal, A.; Qureshi, H.Y.; Cafferty, P.W.; Yuan, Z.; Han, D.; Lin, R.; Paudel, H.K. 14-3-3 connects glycogen synthase kinase-3 beta to tau within a brain microtubule-associated tau phosphorylation complex (2003), J. Biol. Chem., 278, 12722-12728.
[Ortiz-Lombardia 2003] Ortiz-Lombardia, M.; Pompeo, F.; Boitel, B.; Alzari, P.M. Crystal structure of the catalytic domain of the PknB serine/threonine kinase from Mycobacterium tuberculosis (2003), J. Biol. Chem., 278, 13094-13100.
[Gopalaswamy 2004] Gopalaswamy, R.; Narayanan, P.R.; Narayanan, S. Cloning, overexpression, and characterization of a serine/threonine protein kinase pknI from Mycobacterium tuberculosis H37Rv (2004), Protein Expr. Purif., 36, 82-89.
[Molle 2008] Molle, V.; Reynolds, R.C.; Alderwick, L.J.; Besra, G.S.; Cozzone, A.J.; Fuetterer, K.; Kremer, L. EmbR2, a structural homologue of EmbR, inhibits the Mycobacterium tuberculosis kinase/substrate pair PknH/EmbR (2008), Biochem. J., 410, 309-317.
[Thakur 2008] Thakur, M.; Chakraborti, P.K. Ability of PknA, a mycobacterial eukaryotic-type serine/threonine kinase, to transphosphorylate MurD, a ligase involved in the process of peptidoglycan biosynthesis (2008), Biochem. J., 415, 27-33.
[Akita 2008] Akita, S.; Umezawa, N.; Kato, N.; Higuchi, T. Array-based fluorescence assay for serine/threonine kinases using specific chemical reaction (2008), Bioorg. Med. Chem., 16, 7788-7794.
[Canova 2008] Canova, M.J.; Veyron-Churlet, R.; Zanella-Cleon, I.; Cohen-Gonsaud, M.; Cozzone, A.J.; Becchi, M.; Kremer, L.; Molle, V. The Mycobacterium tuberculosis serine/threonine kinase PknL phosphorylates Rv2175c: mass spectrometric profiling of the activation loop phosphorylation sites and their role in the recruitment of Rv2175c (2008), Proteomics, 8, 521-533.
[Kumar 2013] Kumar, D.; Palaniyandi, K.; Challu, V.; Kumar, P.; Narayanan, S. PknE, a serine/threonine protein kinase from Mycobacterium tuberculosis has a role in adaptive responses (2013), Arch. Microbiol., 195, 75-80.
[Gil 2019] Gil, M.; Lima, A.; Rivera, B.; Rossello, J.; Urdániz, E.; Cascioferro, A.; Carrión, F.; Wehenkel, A.; Bellinzoni, M.; Batthyány, C.; Pritsch, O.; Denicola, A.; Alvarez, M.; Carvalho, P.; Lisa, M.; Brosch, R.; Piuri, M.; Alzari, P.; Durán, R. New substrates and interactors of the mycobacterial serine/threonine protein kinase PknG identified by a tailored interactomic approach (2019), J. Proteomics, 192, 321-333 .
[Yan 2017] Yan, Q.; Jiang, D.; Qian, L.; Zhang, Q.; Zhang, W.; Zhou, W.; Mi, K.; Guddat, L.; Yang, H.; Rao, Z. Structural insight into the activation of PknI kinase from M. tuberculosis via dimerization of the extracellular sensor domain (2017), Structure, 25, 1286-1294.e4 .